Relations of Homo sapiens BHLHE40 in PhosphoSitePlus, through Pathway Commons

BHLHE40 has its phosphorylation controlled by CSNK1A1 [PMID 25202122].